Caption: Glyceollin biosynthesis pathway. The isoflavone daidzein serves as the metabolic precursor for the rapid production of glyceollins. Daidzein is produced through the isoflavonoid branch of the phenylpropanoid pathway starting from L-phenylalanine. Under stress, daidzein is transformed into (6aR, 11aR)-3,9 dihydroxypterocarpan. This molecule is metabolized by CYP93A1 into (-) glycinol. Then, a dimethylallyl group is attached to the glycinol at position 2, which leads to the production of glyceollin II and III, or at position 4, which leads to the production of glyceollin I. These two steps are catalyzed by trihydroxypterocarpan dimethylallyl transferase and glyceollin synthase, respectively.
Paper: An Update on the Effects of Glyceollins on Human Health: Possible Anticancer Effects and Underlying Mechanisms. Thu Ha Pham, et al. Nutrients. 2019 Jan;11(1):79. PMC6357109, Figure 2
Pathway figure: Glyceollin biosynthesis pathway
